MNXR159811: reaction in the MetaNetX namespace

Reaction: (3R)-3-hydroxydodecanoyl-[acp] + NADP(+) = 3-oxo-dodecanoyl-[acp] + NADPH
Not balanced or not checked.
Compounds:
- (3R)-3-hydroxydodecanoyl-[acp] (MNXM1092754; biggM:d3odecacp)
- NADP(+) (MNXM5; chebi:58349), C21H25N7O17P3, charge -3, SMILES NC(=O)C1=CC=C[N+]([C@@H]2O[C@H](COP(=O)([O-])OP(=O)([O-])OC[C@H]3O[C@@H](N4C=NC5=C4N=CN=C5N)[C@H](OP(=O)([O-])[O-])[C@@H]3O)[C@@H](O)[C@H]2O)=C1
- 3-oxo-dodecanoyl-[acp] (MNXM1093447; biggM:o3xododecacp)
- NADPH (MNXM738702; chebi:57783), C21H26N7O17P3, charge -4, SMILES NC(=O)C1=CN([C@@H]2O[C@H](COP(=O)([O-])OP(=O)([O-])OC[C@H]3O[C@@H](N4C=NC5=C4N=CN=C5N)[C@H](OP(=O)([O-])[O-])[C@@H]3O)[C@@H](O)[C@H]2O)C=CC1

The same reaction in each source database:
- BiGG O3D1: Nicotinamide adenine dinucleotide phosphate + (3R)-3-hydroxydodecanoyl-[acp] = H+ + Nicotinamide adenine dinucleotide phosphate - reduced + 3-oxo-dodecanoyl-[acp]
